Type: synthetic organic

Targets:
enhancer of zeste 2 polycomb repressive complex 2 subunit [EZH2] (inhibitor, inhibition; pIC50 6.6; human; PMID 36642961)
nuclear receptor binding SET domain protein 1 [NSD1] (inhibitor, inhibition; pIC50 6.2; human; PMID 36642961)
nuclear receptor binding SET domain protein 2 [NSD2] (inhibitor, inhibition; pIC50 6.6; human; PMID 36642961)

Ligand: compound 15a [PMID: 36642961]